GARIN6 (Homo sapiens): relations recorded in Comparative Toxicogenomics Database
Pathway Commons computed the links between genes from records about chemicals. Many just mean that two genes share a chemical or a treatment in the cited papers.

GARIN6 is affected by CGP 52608 [PMID 28238834]; benzo[a]pyrene [PMID 27901495]; paracetamol [PMID 26690555]; valproic acid [PMID 29154799].
GARIN6 is in a complex with RORA.